# Cadm1-Gabbr2-Mpdz complex
Organism: Mus musculus
Source: CORUM 5.0

Subunits:
- Cadm1
- Gabbr2
- Mpdz